SFXN1 (sideroflexin 1)
Signalling relations curated in SPIKE. Organism: Homo sapiens.

- Interacts with: PGRMC1 (Y2H) [PMID 17145710, 17353931]; GSTK1 (Y2H) [PMID 17145710]; IKBKE (Y2H) [PMID 17145710]; PHLDA3 (Y2H) [PMID 17145710]; IKBKG (Y2H) [PMID 14743216, 17145710]; HLA-B (Y2H) [PMID 17145710]; TSC22D1 (Y2H) [PMID 17145710, 17353931]; MCC (Y2H) [PMID 17145710]